Pathway figure: Left: The putative tryptamine (red), Trp-independent (light blue), IPyA (green), indoleacetamide (yellow), and IAOx (dark blue) biosynthetic pathways to IAA in Arabidopsis
Paper: Auxin Biosynthesis in Pea: Characterization of the Tryptamine Pathway. Laura J. Quittenden, et al. Plant Physiol. 2009 Nov;151(3):1130-1138. PMC2773097, F1
Automatic matches of the figure's words to Homo sapiens gene names (unchecked): TYRP1

Caption: Left: The putative tryptamine (red), Trp-independent (light blue), IPyA (green), indoleacetamide (yellow), and IAOx (dark blue) biosynthetic pathways to IAA in Arabidopsis. The steps shown in gray appear not to occur in peas. Right: The simplified pathway scheme suggested to occur in pea based on the present results and . N-hydroxytryptamine was not detected as a metabolite in this study, suggesting that tryptamine might be converted directly to IAAld in pea roots. The Trp-independent, indoleacetamide, and IPyA pathways were not studied.
